Mir34b (MGI:MGI:3619364)
GO-CAM causal activity model. Organism: Mus musculus.

Annotated activities:
- Mir34b acts causally upstream of or within multicellular organism growth [genetic interaction: PMID 24982181]
- Mir34b acts causally upstream of or within ossification [direct assay: PMID 25751060]
- Mir34b acts causally upstream of or within spermatogenesis [genetic interaction: PMID 24982181]
- Mir34b acts causally upstream of or within negative regulation of gene expression [genetic interaction: PMID 24982181]
- Mir34b acts causally upstream of or within embryonic brain development [genetic interaction: PMID 24982181]
- Mir34b acts causally upstream of or within post-embryonic development [genetic interaction: PMID 24982181]
- Mir34b acts causally upstream of or within cellular response to leukemia inhibitory factor [expression pattern: PMID 20439489]
- Mir34b acts causally upstream of or within motile cilium assembly [genetic interaction: PMID 24982181]